MNXR115560: ATP phosphohydrolase (polar-amino-acid-importing)

Reaction: H(+) (MNXM1) [side 1] + ADP (MNXM40333) [side 1] + polar amino acid (MNXM77169) [side 1] + phosphate (MNXM9) [side 1] = ATP (MNXM3) [side 1] + polar amino acid (MNXM77169) [side 2] + H2O (WATER) [side 1]
Mass and charge balanced. Transport between compartments.
Compounds:
- H(+) (MNXM1; mnx:PROTON), H, charge 1, SMILES [H+]
- ADP (MNXM40333; chebi:456216), C10H12N5O10P2, charge -3, SMILES NC1=NC=NC2=C1N=CN2[C@@H]1O[C@H](COP(=O)([O-])OP(=O)([O-])[O-])[C@@H](O)[C@H]1O
- polar amino acid (MNXM77169; chebi:26167), C2H4NO2*, charge 0, SMILES [*]C(N)C(=O)O
- phosphate (MNXM9; chebi:43474), HO4P, charge -2, SMILES [H]OP(=O)([O-])[O-]
- ATP (MNXM3; chebi:30616), C10H12N5O13P3, charge -4, SMILES NC1=NC=NC2=C1N=CN2[C@@H]1O[C@H](COP(=O)([O-])OP(=O)([O-])OP(=O)([O-])[O-])[C@@H](O)[C@H]1O
- H2O (WATER; mnx:WATER), H2O, charge 0, SMILES [H]O[H]
EC numbers: 3.6.3.21 (Transferred entry: 7.4.2.1); 7.4.2.1 (ABC-type polar-amino-acid transporter)

The same reaction in each source database:
- MetaCyc 3.6.3.21-RXN: H2O [inside] + a polar amino acid [outside] + ATP [inside] => phosphate [inside] + a polar amino acid [inside] + ADP [inside]
- ModelSEED rxn18576 (ATP phosphohydrolase (polar-amino-acid-importing); 3.6.3.21-RXN.ce; histidine permease; polar-amino-acid-transporting ATPase): H2O [inside] + ATP [inside] + Polar-amino-acids [outside] = ADP [inside] + Phosphate [inside] + H+ [inside] + Polar-amino-acids [inside]
